Lesiczka2024 - Genome-scale metabolic model of Rickettsia helvetica (BioModels MODEL2404170002): Thiamine metabolism
Organism: Rickettsia helvetica
1 reaction and 1 gene.
The model assigns no subsystems; reactions are grouped by the KEGG pathway of their KEGG reaction, so a group may be only a fragment of its pathway.

- H2O + Thiamine diphosphate → H+ + Phosphate + Thiamin monophosphate in the cytosol. Thiamin pyrophosphatase (EC 3.6.1.-, 3.6.1.15), encoded by Ir9_Rh_01569.